Ortholog: SAM and SH3 domain-containing protein 3
KEGG ortholog K23706
Symbol: SASH3

Genes in model organisms
  Homo sapiens (human): SASH3
  Rattus norvegicus (rat): Sash3
